Pathway figure: LncRNA AK018453 regulates TRAP1/Smad signaling in IL‐17‐activated astrocytes: A potential role in EAE pathogenesis
Paper: The LncRNA AK018453 regulates TRAP1/Smad signaling in IL‐17‐activated astrocytes: A potential role in EAE pathogenesis. Qingxiu Zhang, et al. Glia. 2022 Nov;70(11):2079-2092. PMC9545958, F8
Text mining of the figure suggests these Homo sapiens genes: TRAP1, SMAD4, SMAD2, TNF

Caption: Schematic representation of lncRNA AK018453 contributing to the pathology of EAE mice via regulating TRAP1/Smad pathway. Response to IL‐17 stimulation, AK018453 is upregulated in astrocytes, which regulates epigenetically the expression of TRAP1 through interacting with CBP/P300, in turn promotes the production of pro‐inflammatory cytokines such as TNF‐α, CXCL10, and MCP‐1, thus aggravating the EAE progression
